Relations of Homo sapiens NUDT2 in HumanCyc, through Pathway Commons
Pathway Commons derived these pairs by rule from the database's reactions. Any PMIDs belong to those reactions, and may not test the pair.

NUDT2 catalyses a step that precedes the step catalysed by GUK1 [PMID 8663313]; NT5C2 [PMID 7767787, 9479504, 10766785, 11133996].
NUDT2 controls consumption of P(1),P(4)-bis(5'-guanosyl) tetraphosphate(4-).
NUDT2 controls production of guanosine 5'-monophosphate(2-) [PMID 7487923, 15596429].